Pathway figure: Schematic diagram of how LIPUS promotes the Schwann cell viability and proliferation signaling pathway
Paper: Low-intensity pulsed ultrasound promotes Schwann cell viability and proliferation via the GSK-3β/β-catenin signaling pathway. Cong Ren, et al. Int J Biol Sci. 2018;14(5):497-507. PMC5968842, Figure 9
Text mining of the figure suggests these Homo sapiens genes: GSK3B, CTNNB1, CCND1

Caption: Schematic diagram of how LIPUS promotes the Schwann cell viability and proliferation signaling pathway. LIPUS significantly increased the expression of Cyclin D1 by activating the GSK-3β/β-catenin pathway.
